MNXR164713: reaction in the MetaNetX namespace

Reaction: prochaxamycin (MNXM819276) = 3-demethylchaxamycin B (MNXM819277) + H2O (WATER)
Mass and charge balanced.
Compounds:
- prochaxamycin (MNXM819276; metacycM:CPD-21908), C34H45NO10, charge 0, SMILES C/C1=C\[C@H](C)[C@H](O)[C@@H](C)[C@@H](O)[C@H](C)[C@H](O)[C@H](C)[C@@H](O)[C@@H](C)/C=C/C=C\C(=O)NC2=CC(=O)C3=C(C2=O)C(O)C(C)C(O)=C3C1=O
- 3-demethylchaxamycin B (MNXM819277; metacycM:CPD-21909), C34H43NO9, charge 0, SMILES CC1=CC2=C3C(=O)C=C(NC(=O)/C=C\C=C\[C@H](C)[C@H](O)[C@@H](C)[C@@H](O)[C@@H](C)[C@H](O)[C@H](C)[C@@H](O)[C@@H](C)/C=C(\C)C(=O)C3=C1O)C2=O
- H2O (WATER; mnx:WATER), H2O, charge 0, SMILES [H]O[H]

The same reaction in each source database:
- MetaCyc RXN-20293: prochaxamycin => 3-demethylchaxamycin B + H2O
